Caption: MAPK integrates environmental signals to regulate the biosynthesis of anthocyanin and lignin in horticultural plants. (A) MAPKs integrate environmental and nutritional cues such as light, drought, temperature, and nutrient deficiency to fine-tune pigment biosynthesis. In apple, MdMAPK6–MdHY5 and MdMAPK4–MdMYB1 promote light- and drought-induced anthocyanin accumulation. In Arabidopsis, light-activated AtMAPK4 phosphorylates AtMYB75, while the AtMAPKK9–AtMAPK3/6 cascade under low phosphate or nitrogen represses anthocyanin synthesis. FvMAPK3 in strawberry and SmMAPK4.1 in eggplant negatively regulate pigmentation by targeting FvMYB10 and SmMYB75, respectively. In soybean, GmMAPK6–GmMYB4 modulates the MBW complex to shift metabolic flux toward isoflavone rather than anthocyanin biosynthesis. (B) MAPKs also regulate lignin formation under stress. In Arabidopsis, AtMKP1 relieves AtMYB4-mediated repression of lignin genes. In poplar, PdMAPK6 phosphorylates PdLTF1 to promote its degradation and activate 4CL. In rice, the OsMAPKK4–OsMAPK3/6 pathway redirects carbon flux to lignin and phytoalexin synthesis upon chitin stimulation. The figure is created using BioGDP.com [77]. 4CL, 4-COUMARATE: COA LIGASE; ANS, ANTHOCYANIDIN SYNTHASE; C4H, CINNAMATE-4-HYDROXYLASE; IFS, ISOFLAVONE SYNTHASE; MAMP, microbe-associated molecular pattern; PdLTF1, LIGNIN BIOSYNTHESIS-ASSOCIATED TRANSCRIPTION FACTOR 1
Paper: MAPK regulates secondary metabolism and abiotic stress in horticultural and medicinal plants. Shuanglu Liu, et al. Hortic Res. 2026 Mar;13(3). PMC12977962, F5
Pathway figure: MAPK integrates environmental signals to regulate the biosynthesis of anthocyanin and lignin in horticultural plants
